Ortholog: small nucleolar RNA SNORD29
KEGG ortholog K14895
Symbol: SNORD29, U29

## Functional classification
KEGG Orthology (KO) > Brite Hierarchies > Protein families: genetic information processing > Ribosome biogenesis
KEGG Orthology (KO) > Brite Hierarchies > RNA family > Non-coding RNAs
Ribosome biogenesis > Related small nucleolar RNAs > Box C/D snoRNAs > SnoRNAs act as guides for 2'-O-ribose methylation
Non-coding RNAs > Small non-coding RNA > Small nucleolar RNA

## Genes in model organisms
Homo sapiens (human): SNORD29
Mus musculus (house mouse): Gm22744
Drosophila melanogaster (fruit fly): Dmel_CR32888, Dmel_CR32890, Dmel_CR32894, Dmel_CR32895
Caenorhabditis elegans (nematode): CELE_D1054.17
Rattus norvegicus (rat): 120100227

## References
Frey MR et al. The U22 host gene (UHG): chromosomal localization of UHG and distribution of U22 small nucleolar RNA. Histochem Cell Biol 108:365-70 (1997) PMID:9387929
